ZBTB16: pathway-derived functional interactions
Reactome functional interaction network. Organism: Homo sapiens.

- ZBTB16 is acted on by [catalysis] COPS2, COPS3, COPS4, COPS5, COPS6, COPS7A, COPS7B, COPS8, GPS1.
- ZBTB16 is functionally linked, without direction, to [same complex, shared input] CAND1, CCDC22, COMMD1, NEDD8, UBE2M.
- ZBTB16 is functionally linked, without direction, to [same complex] CUL3, RBX1.